# MAPK11
Organism: Homo sapiens

Complexes listed under this subunit:
MAPK11 x2 [PDB; PDB:3gc8, PDB:3gc9]